Ortholog: falcipain
KEGG ortholog K29006
Symbol: FP
EC: 3.4.22.-
